RHEA:44424: heptadecasphing-4-enine + a fatty acyl-CoA = N-acyl-heptadecasphing-4-enine + CoA + H(+)

Participants:
- heptadecasphing-4-enine [C17 sphingosine(1+)]: CHEBI:74166; formula C17H36NO2, charge 1; SMILES CCCCCCCCCCCC/C=C/[C@@H](O)[C@@H]([NH3+])CO
- a fatty acyl-CoA [fatty acyl-CoA(4−)]: CHEBI:77636; formula C22H31N7O17P3SR, charge -4; SMILES *C(=O)SCCNC(=O)CCNC(=O)[C@H](O)C(C)(C)COP(=O)([O-])OP(=O)([O-])OC[C@H]1O[C@@H](n2cnc3c(N)ncnc32)[C@H](O)[C@@H]1OP(=O)([O-])[O-]
- N-acyl-heptadecasphing-4-enine [N-acylheptadecasphingosine]: CHEBI:84445; formula C18H34NO3R, charge 0; SMILES [1*]C(=O)N[C@@H](CO)[C@H](O)/C=C/CCCCCCCCCCCC
- CoA [coenzyme A(4−)]: CHEBI:57287; formula C21H32N7O16P3S, charge -4; SMILES CC(C)(COP(=O)([O-])OP(=O)([O-])OC[C@H]1O[C@@H](n2cnc3c(N)ncnc32)[C@H](O)[C@@H]1OP(=O)([O-])[O-])[C@@H](O)C(=O)NCCC(=O)NCCS
- H(+) [hydron]: CHEBI:15378; formula H, charge 1; SMILES [H+]
Reaction SMILES (left to right): CCCCCCCCCCCC/C=C/[C@@H](O)[C@@H]([NH3+])CO.*C(=O)SCCNC(=O)CCNC(=O)[C@H](O)C(C)(C)COP(=O)([O-])OP(=O)([O-])OC[C@H]1O[C@@H](N2C=NC3=C2N=CN=C3N)[C@H](O)[C@@H]1OP(=O)([O-])[O-]>>[1*]C(=O)N[C@@H](CO)[C@H](O)/C=C/CCCCCCCCCCCC.CC(C)(COP(=O)([O-])OP(=O)([O-])OC[C@H]1O[C@@H](N2C=NC3=C2N=CN=C3N)[C@H](O)[C@@H]1OP(=O)([O-])[O-])[C@@H](O)C(=O)NCCC(=O)NCCS.[H+]
Status: approved, chemically balanced.
Specific form of: a sphingoid base + a fatty acyl-CoA = an N-acyl-sphingoid base + CoA + H(+) (RHEA:53424)
General form of 2 reaction(s):
- heptadecasphing-4-enine + tetracosanoyl-CoA = N-tetracosanoyl-heptadecasphing-4-enine + CoA + H(+) (RHEA:36739)
- tetracosenoyl-CoA + heptadecasphing-4-enine = N-tetracosenoyl-heptadecasphing-4-enine + CoA + H(+) (RHEA:36743)

Literature: PMID:19728861
